MNXR170483: reaction in the MetaNetX namespace

Reaction: 11-cis-retinol = 9-cis-retinol
Mass and charge balanced.

The same reaction in each source database:
- Rhea 55360: 11-cis-retinol = 9-cis-retinol
